MNXR187581: reaction in the MetaNetX namespace

Reaction: deoxyflexixanthin (MNXM49083) + H2O (WATER) = dihydroxydeoxyflexixanthin (MNXM818740)
Mass and charge balanced.
Compounds:
- deoxyflexixanthin (MNXM49083; metacycM:CPD-20674), C40H54O2, charge 0, SMILES CC1=C(/C=C/C(C)=C/C=C/C(C)=C/C=C/C=C(C)/C=C/C=C(C)/C=C/C=C(C)/C=C/CC(C)(C)O)C(C)(C)CCC1=O
- H2O (WATER; mnx:WATER), H2O, charge 0, SMILES [H]O[H]
- dihydroxydeoxyflexixanthin (MNXM818740; metacycM:CPD-20676), C40H56O3, charge 0, SMILES CC1=C(/C=C/C(C)=C/C=C/C(C)=C/C=C/C=C(C)/C=C/C=C(C)/C=C/C=C(C)/C=C/CC(C)(C)O)C(C)(C)CCC1(O)O

The same reaction in each source database:
- MetaCyc RXN-19182: dihydroxydeoxyflexixanthin => deoxyflexixanthin + H2O
- ModelSEED rxn47688: dihydroxydeoxyflexixanthin = H2O + deoxyflexixanthin
